MNXR159636: Galactolipid acylhydrolase (MGDG)(20:5(5Z,8Z,11Z,14Z,17Z)/16:1(9Z))

Reaction: 1,2-Diacyl-3-O-galactosyl-sn-glycerol(20:5(5Z,8Z,11Z,14Z,17Z)/16:1(9Z)) (MNXM1093378) + 2 H2O (WATER) = Galactosylglycerol (MNXM1102734) + (9Z)-hexadecenoate (MNXM1107900) + (5Z,8Z,11Z,14Z,17Z)-eicosapentaenoate (MNXM727959)
Not balanced or not checked.
Compounds:
- 1,2-Diacyl-3-O-galactosyl-sn-glycerol(20:5(5Z,8Z,11Z,14Z,17Z)/16:1(9Z)) (MNXM1093378; biggM:mgdg205n31619Z)
- H2O (WATER; mnx:WATER), H2O, charge 0, SMILES [H]O[H]
- Galactosylglycerol (MNXM1102734; biggM:ggl)
- (9Z)-hexadecenoate (MNXM1107900; chebi:32372), C16H29O2, charge -1, SMILES CCCCCC/C=C\CCCCCCCC(=O)[O-]
- (5Z,8Z,11Z,14Z,17Z)-eicosapentaenoate (MNXM727959; chebi:58562), C20H29O2, charge -1, SMILES CC/C=C\C/C=C\C/C=C\C/C=C\C/C=C\CCCC(=O)[O-]

The same reaction in each source database:
- BiGG MGDGH_EPA_HDE_h (Galactolipid acylhydrolase (MGDG)(20:5(5Z,8Z,11Z,14Z,17Z)/16:1(9Z))): Galactosylglycerol C9H18O8 + 2 H+ + Hexadecenoate (n-C16:1) + Timnodonic acid C20:5, n-3 = 2 H2O H2O + 1,2-Diacyl-3-O-galactosyl-sn-glycerol(20:5(5Z,8Z,11Z,14Z,17Z)/16:1(9Z))
